MetaCyc pathway: isoprene biosynthesis I

16 reactions in ModelSEED biochemistry, ordered through shared intermediates.

1. rxn03907 | CTP: 2-C-Methyl-D-erythritol 4-phosphate cytidylyltransferase | CTP + H+ + 2-C-methyl-D-erythritol4-phosphate <=> PPi + 4--cytidine5-diphospho-2-C-methyl-D-erythritol | EC 2.7.7.60; dG'0 -3.0 +/- 0.5 kcal/mol (eQuilibrator)
2. rxn03908 | ATP:4-(Cytidine 5'-diphospho)-2-C-methyl-D-erythritol 2-phosphotransferase | ATP + 4--cytidine5-diphospho-2-C-methyl-D-erythritol <=> ADP + H+ + 2-phospho-4--cytidine5-diphospho-2-C-methyl-D-erythritol | EC 2.7.1.148
3. rxn03909 | 1-Deoxy-D-xylulose-5-phosphate pyruvate-lyase (carboxylating) | Pyruvate + H+ + Glyceraldehyde3-phosphate <=> CO2 + 1-deoxy-D-xylulose5-phosphate | EC 2.2.1.7; dG'0 -8.1 +/- 1.3 kcal/mol (Group contribution)
4. rxn03958 | 1-Deoxy-D-xylulose-5-phosphate isomeroreductase | NADP + 2-C-methyl-D-erythritol4-phosphate <=> NADPH + H+ + 1-deoxy-D-xylulose5-phosphate | EC 1.1.1.267; dG'0 7.2 +/- 0.4 kcal/mol (eQuilibrator)
5. rxn00830 | Isopentenyl-diphosphate delta3-delta2-isomerase | Isopentenyldiphosphate <=> DMAPP | EC 5.3.3.2; dG'0 -1.2 +/- 0.0 kcal/mol (openTECR)
6. rxn11733 | dimethylallyl-diphosphate diphosphate-lyase (isoprene-forming) | DMAPP => PPi + Isoprene | EC 4.2.3.27
7. rxn03910 | 2-Phospho-4-(cytidine 5'-diphospho)-2-C-methyl-D-erythritol CMP-lyase (cyclizing) | CMP + 2-C-methyl-D-erythritol2-4-cyclodiphosphate => 2-phospho-4--cytidine5-diphospho-2-C-methyl-D-erythritol | EC 4.6.1.12
8. rxn04113 | isopentenyl-diphosphate:NAD(P)+ oxidoreductase | NADPH + H+ + 1-Hydroxy-2-methyl-2-butenyl 4-diphosphate => H2O + NADP + Isopentenyldiphosphate | EC 1.17.1.2
9. rxn19954 | (E)-4-hydroxy-3-methylbut-2-en-1-yl diphosphate reductase | H2O + Isopentenyldiphosphate + NAD-P-OR-NOP <=> H+ + 1-Hydroxy-2-methyl-2-butenyl 4-diphosphate + NADH-P-OR-NOP | EC 1.17.1.2
10. rxn04996 | dimethyallyl diphosphate:NADP+ oxidoreductase | NADPH + H+ + 1-Hydroxy-2-methyl-2-butenyl 4-diphosphate => H2O + NADP + DMAPP | EC 1.17.1.2
11. rxn26478 | (E)-4-hydroxy-3-methylbut-2-en-1-yl diphosphate reductase | H2O + DMAPP + NAD-P-OR-NOP <=> H+ + 1-Hydroxy-2-methyl-2-butenyl 4-diphosphate + NADH-P-OR-NOP | EC 1.17.1.2
12. rxn08352 | R08210 | NADH + H+ + 1-Hydroxy-2-methyl-2-butenyl 4-diphosphate => H2O + NAD + DMAPP | EC 1.17.1.2
13. rxn46587 | unnamed reaction | H2O + DMAPP + 2 Oxidized-ferredoxins <=> 2 H+ + 1-Hydroxy-2-methyl-2-butenyl 4-diphosphate + 2 Reduced-ferredoxins
14. rxn08756 | isopentenyl-diphosphate:NAD+ oxidoreductase | NADH + H+ + 1-Hydroxy-2-methyl-2-butenyl 4-diphosphate => H2O + NAD + Isopentenyldiphosphate | EC 1.17.1.2
15. rxn41546 | unnamed reaction | H2O + Isopentenyldiphosphate + 2 Oxidized-ferredoxins <=> 2 H+ + 1-Hydroxy-2-methyl-2-butenyl 4-diphosphate + 2 Reduced-ferredoxins | EC 1.17.7.4
16. rxn43581 | unnamed reaction | H2O + 1-Hydroxy-2-methyl-2-butenyl 4-diphosphate + Oxidized-flavodoxins <=> H+ + 2-C-methyl-D-erythritol2-4-cyclodiphosphate + Reduced-flavodoxins | EC 1.17.7.3

Classes: Hemiterpene Biosynthesis; Terpenoid Biosynthesis; Secondary Metabolite Biosynthesis

Contains: methylerythritol phosphate pathway I